EC 2.3.1.135: phosphatidylcholine-retinol O-acyltransferase (BRENDA) (part 3 of 4)
Reaction: phosphatidylcholine + retinol-[cellular-retinol-binding-protein] = 2-acylglycerophosphocholine + retinyl-ester-[cellular-retinol-binding-protein]

Source tissue (continued):
- Muller cell (primary cell culture); Gallus gallus [Muniz 2006]
- muscle; Mus musculus [Piantedosi 2005]
- pancreas (mRNA expression in adult stage); Homo sapiens [Ruiz 1999, Ruiz 2000]
- prostate (GATA transcription factors are involved in the transcriptional activation of LRAT in normal human prostate epithelial cells); Homo sapiens [Cai 2009]
- prostate (mRNA expression); Homo sapiens [Ruiz 2000]
- prostate (practically no activity in prostatic cancer cells); Homo sapiens [Guo 2002]
- prostate cancer cell (adenocarcinoma, LRAT is downregulated as a result of oncogenic transformation); Homo sapiens [Guo 2002]
- prostate cancer cell (transcriptional regulation of the human LRAT gene is aberrant in human prostate cancer cells); Homo sapiens [Cai 2009]
- renal cell carcinoma cell (metastatic); Homo sapiens [Zhan 2003]
- renal glomerulus; Homo sapiens [Zhan 2003]
- renal tubule (epithelial cells); Homo sapiens [Zhan 2003]
- retina; Homo sapiens, Gallus gallus [Bok 2003, Muniz 2006]
- retina (pigmented epithelial cells); Homo sapiens, Mus musculus [Zolfaghari 2004, Batten 2004]
- retinal pigment epithelium; Bos taurus, Homo sapiens, Mus musculus [Saari 1990, Saari 1989, Shi 1993, Saari 1993, Ruiz 1999, Ruiz 2000, Kaschula 2005, Golczak 2005, Jin 2007, Sweeney 2007, Ruiz 2010, Bussieres 2012]
- retinoblastoma cell; Homo sapiens [Amann 2012]
- SK-MEL-23 cell; Homo sapiens [Amann 2012]
- skeletal muscle (mRNA expression); Rattus norvegicus [Zolfaghari 2000]
- skin; Homo sapiens [Amann 2012]
- small intestine; Rattus norvegicus [MacDonald 1988a, Zolfaghari 2000]
- small intestine (mRNA expression); Homo sapiens [Ruiz 1999, Ruiz 2000]
- stellate cell (hepatic stellate cells shift their retinyl ester synthesizing capacity from LRAT to acyl-CoA:diacylglycerol acyltransferase DGAT1 during activation); Homo sapiens, Mus musculus [Ajat 2017]
- stellate cell (liver); Mus musculus [O'Byrne 2005]
- testis; Rattus norvegicus, Homo sapiens [Saari 1990, Zolfaghari 2000, Zolfaghari 2004, Bussieres 2012]
- testis (expression both in Sertoli and in spermatocytes marking initiation of spermatogenesis in prepubertal mice); Mus musculus [Prukova 2015]
- testis (mRNA expression); Homo sapiens [Ruiz 2000]
- UKRV-Mel-27 cell; Homo sapiens [Amann 2012]
- Y-79 cell; Homo sapiens [Amann 2012]

Variants:
- construction of Ntm LRAT, a truncation mutant lacking the putative C-terminal transmembrane domain corresponding to Met1Ser195, and Ctm LRAT, a mutant lacking the putative N-terminal transmembrane domain corresponding to Gly35Gly231, the Ntm mutant is not located in the endoplasmic reticulum membrane, but localized to small cytoplasmic structures that are distinct from the ER, while the wild-type and the Ctm mutant are localized in the membrane; Mus musculus [Moise 2007]
- construction of a truncated enzyme version, tLRAT, that shows enzyme activity, but leads to physiological dysfunction of the protein by causing retinis pigmentosa; Homo sapiens [Bussieres 2011, Bussieres 2012]
- construction of chimeric proteins between LRAT and human HRASLS2, HRASLS3 and HRASLS4 by by replacing the native sequence of HRASLS2, 3, and 4 (residues 39-57) with the 30 aa mouse LRAT sequence 76DILLALTNDKERTQKVVSNKRLLLGVICKV106; Mus musculus [Golczak 2015]
- disruption of the CRBP-III gene and generation of CRBPIII-/- mice, method, overview, [cellular retinol-binding protein III]-deficient female mice produce milk with less retinyl ester content, especially retinyl-palmitate, compared to wild-type mice, the expression of CRBP-I is increased in adipose tissue of CRBP-III-/- mice compared to the wild-type mice; Mus musculus [Piantedosi 2005]
- ectopic expression of human lecithin:retinol acyltransferase in murine basal layer of mouse skin and oral cavity epithelia; Homo sapiens [Tang 2009]
- gene Lrat disruption by targeted recombination for generation of a homozygous knockout mutant, the mutant mice develop normally, but the rod outer segments in the retina are about 35% shorter than those of wild-type mice, rod and cone visual functions are severely attenuated at an early age; Mus musculus [Batten 2004]
- generation of a transgenic reporter mouse expressing green fluorescence protein under the control of region containing -1166 bps from promoter upstream from the putative transcriptional start site of LRAT and 262 bps downstream of this start. Transgenic reporter mice exhibit specific expression in eyes and testes; Mus musculus [Prukova 2015]
- human and mouse enzyme differ in residue 173. A significant difference is observed between the intrinsic fluorescence emission as well as between the circular dichroism spectra of a truncated mouse LRAT (R173) and truncated human LRAT (P173). Truncated mouse LRAT is less thermostable than truncated human LRAT; Homo sapiens [Gauthier 2019]
- human and mouse enzyme differ in residue 173. A significant difference is observed between the intrinsic fluorescence emission as well as between the circular dichroism spectra of a truncated mouse LRAT (R173) and truncated human LRAT (P173). Truncated mouse LRAT is less thermostable than truncated human LRAT and displays lower catalytic activity; Mus musculus [Gauthier 2019]
- retinoid absorption and storage is impaired in mice lacking lecithin:retinol acyltransferase, Lrat-deficient mice possess only trace amounts of retinyl esters in liver, lung, and kidney, intestinal absorption of retinol is impaired in the absence of LRAT, they possess 23fold elevated concentrations of retinyl esters in adipose tissue compared with wild type mice, they show 3-4fold upregulation in the level of cytosolic retinol-binding protein type III in adipose tissue, and a striking total absence of large lipid-containing droplets that normally store hepatic retinoid within the hepatic stellate cells, despite the absence of significant retinyl ester stores and stellate cell lipid droplets, the livers of Lrat-/- mice upon histologic analysis appear normal and show no histological signs of liver fibrosis, Lra-/- mice absorb dietary retinol primarily as free retinol in chylomicrons, phenotype, overview; Mus musculus [O'Byrne 2005]
- screening for and analysis of naturally occurring mutants, low prevalence of lecithin retinol acyltransferase mutations in patients with Leber congenital amaurosis and autosomal recessive retinitis pigmentosa, overview; Homo sapiens [Sweeney 2007]
- siRNA knockdown of LRAT and RPE65 expression; Homo sapiens [Amann 2012]
- C161S hypomorphic mutant; Bos taurus [Uppal 2019]
- D128N (site-directed mutagenesis, construction of an N-glycosylation site for enzyme membrane localization and orientation studies, overview); Mus musculus [Moise 2007]
- E14L (naturally occuring substitution localized in an N-terminal alpha-helix. The mutant protein is instable and shows accelerated proteosomal degradation. The instability of E14L does not abrogate the production of the visual chromophore in a cell-based assay. Eexpression of E14L leads to a rapid increase in cellular levels of retinoic acid upon retinoid supplementation); Homo sapiens [Chelstowska 2017]
- I42N (site-directed mutagenesis, construction of an N-glycosylation site for enzyme membrane localization and orientation studies, overview); Mus musculus [Moise 2007]
- K104A (site-directed mutagenesis, reduced activity compared to the truncated wild-type enzyme); Homo sapiens [Xue 2004]
- K133A (site-directed mutagenesis, increased activity compared to the truncated wild-type enzyme); Homo sapiens [Xue 2004]
- K133A/K134A (site-directed mutagenesis, slightly increased activity compared to the truncated wild-type enzyme); Homo sapiens [Xue 2004]
- K134A (site-directed mutagenesis, increased activity compared to the truncated wild-type enzyme); Homo sapiens [Xue 2004]
- K147A (site-directed mutagenesis, reduced activity compared to the truncated wild-type enzyme); Homo sapiens [Xue 2004]
- K180A (site-directed mutagenesis, nearly inactive mutant); Homo sapiens [Xue 2004]
- K180R (site-directed mutagenesis, reduced activity compared to the truncated wild-type enzyme); Homo sapiens [Xue 2004]
- K186A (site-directed mutagenesis, nearly inactive mutant); Homo sapiens [Xue 2004]
- K186R (site-directed mutagenesis, reduced activity compared to the truncated wild-type enzyme); Homo sapiens [Xue 2004]
- K90A (site-directed mutagenesis, highly reduced activity compared to the truncated wild-type enzyme); Homo sapiens [Xue 2004]
- K95A (site-directed mutagenesis, highly reduced activity compared to the truncated wild-type enzyme); Homo sapiens [Xue 2004]
- P173L (mutation caused night blindness in a patient. The enzymatic activity of truncated mutant P173L LRAT is 6.3fold lower compared to that of truncated wild-type (P173)); Homo sapiens [Gauthier 2019]
- S175R (naturally occurring missense mutation, causing recessive earlyonset severe retinal dystrophy, the mutant enzyme shows highly reduced activity); Homo sapiens [Sweeney 2007]
- S175R (site-directed mutagenesis, the mutation in the truncated LRAT results in an inactive enzyme. The S175R mutation has no effect on the membrane binding properties of tLRAT, the global secondary structure of tLRAT remains almost unchanged with the S175R mutation. The loss of enzymatic activity associated with the S175R mutant is related to loss of an essential nucleophile near the active site, or alternatively to steric obstruction of the active site that impedes substrate binding); Homo sapiens [Bussieres 2011]
- Y118F (site-directed mutagenesis, activity similar to the truncated wild-type enzyme); Homo sapiens [Xue 2004]
- Y154F (site-directed mutagenesis, inactive mutant); Homo sapiens [Xue 2004]
- Y167F (site-directed mutagenesis, activity similar to the truncated wild-type enzyme); Homo sapiens [Xue 2004]
- Y64F (site-directed mutagenesis, highly increased activity compared to the truncated wild-type enzyme); Homo sapiens [Xue 2004]

Subunits:
- LRAT monomer interact in membranes and form functional homodimers, the dimer formation is mediated by disulfide bond formation and protein-protein interactions; Bos taurus [Jahng 2002]
- epitope mapping, the enzyme contains a C-terminal transmembrane domain; Mus musculus [Moise 2007]
- the enzyme exists as a mixture of monomer and dimer, determined by sedimentation equilibrium analysis and mass spectrometry, higher aggregation, up to pentamers, occurs in absence of denaturing agents; Homo sapiens [Bok 2003]
- x * 20900; Homo sapiens [Bussieres 2012]
- x * 25000, SDS-PAGE; Homo sapiens [Trevino 2005]
- x * 25000, about; Homo sapiens [Ruiz 2010]
- x * 25000, recombinant enzyme; Bos taurus [Kaschula 2005]
- x * 26000, calculated from sequence, x * 29000, SDS-PAGE; Ursus maritimus [Mezaki 2018]
- dimer (2 * 25000, full-length wild-type enzyme, SDS-PAGE, 2 * 20000, recombinant truncated enzyme, SDS-PAGE); Homo sapiens [Bok 2003]
- homodimer (2 × 25300, SDS-PAGE in presence of 2-mercaptoethanol); Bos taurus [Jahng 2002]
- homodimer (SDS-PAGE in absence of 2-mercaptoethanol); Bos taurus [Jahng 2002]
- monomer; Rattus norvegicus, Homo sapiens, Bos taurus [Zolfaghari 2000, Ruiz 2000, Jahng 2002]
- monomer (1 * 25000, full-length wild-type enzyme, SDS-PAGE, 1 * 20000, recombinant truncated enzyme, SDS-PAGE); Homo sapiens [Bok 2003]
- monomer (1 × 25000, fully active catalytically); Homo sapiens [Ruiz 1999]
- monomer (1 × 25300, SDS-PAGE in presence of 2-mercaptoethanol, fully active catalytically); Bos taurus [Ruiz 1999]
- monomer (1 × 25800, fully active catalytically); Mus musculus [Zolfaghari 2000]

Molecular weight:
- 20000 Da (1 * 25000, full-length wild-type enzyme, SDS-PAGE, 1 * 20000, recombinant truncated enzyme, SDS-PAGE); Homo sapiens [Bok 2003]
- 20000 Da (2 * 25000, full-length wild-type enzyme, SDS-PAGE, 2 * 20000, recombinant truncated enzyme, SDS-PAGE); Homo sapiens [Bok 2003]
- 20900 Da (x * 20900); Homo sapiens [Bussieres 2012]
- 25000 Da (1 * 25000, full-length wild-type enzyme, SDS-PAGE, 1 * 20000, recombinant truncated enzyme, SDS-PAGE); Homo sapiens [Bok 2003]
- 25000 Da (2 * 25000, full-length wild-type enzyme, SDS-PAGE, 2 * 20000, recombinant truncated enzyme, SDS-PAGE); Homo sapiens [Bok 2003]
- 25000 Da (x * 25000, SDS-PAGE); Homo sapiens [Trevino 2005]
- 25000 Da (x * 25000, about); Homo sapiens [Ruiz 2010]
- 25000 Da (x * 25000, recombinant enzyme); Bos taurus [Kaschula 2005]
- 40000 Da (nonreducing PAGE, higher aggregation, up to pentamers, occurs in absence of denaturing agents); Homo sapiens [Bok 2003]

pH optimum:
- 6 (assay at); Homo sapiens [Bussieres 2011]
- 7.5 (assay at); Mus musculus, Bos taurus [Golczak 2005, Moise 2007, Jin 2007]
- 7.5-8; Bos taurus [Saari 1990]
- 7.5-8 (assay at); Bos taurus [Kaschula 2005]
- 8 (assay at); Gallus gallus [Muniz 2006]
- 8.5 (assay at); Mus musculus [Piantedosi 2005]
- 9 (about); Homo sapiens [Xue 2004]
- 9.2; Homo sapiens [Horchani 2014]

pH range:
- pH profile of recombinant mutant enzymes and recombinant truncated wild-type; Homo sapiens [Xue 2004]
- 10 (80% of maximum activity); Homo sapiens [Horchani 2014]

Temperature optimum:
- 20 °C (assay at); Homo sapiens [Bussieres 2011]
- 20-25 °C; Homo sapiens [Horchani 2014]
- 22 °C (assay at room temperature); Homo sapiens, Gallus gallus [Xue 2004, Muniz 2006]
- 37 °C; Rattus norvegicus, Homo sapiens [Saari 1990, Herr 1992, MacDonald 1988b]
- 37 °C (assay at); Bos taurus, Mus musculus [Saari 1990, Kaschula 2005, Piantedosi 2005, Golczak 2005, Moise 2007, Jin 2007]

Temperature range:
- 35 °C (15% of maximum activity); Homo sapiens [Horchani 2014]

pH stability:
- 10.4 (inactivation of recombinant truncated wild-type enzyme, reversible by dialysis against a buffer with pH 8.4); Homo sapiens [Xue 2004]

Thermal stability:
- 37 °C (half-life in absence of substrate: 17 min); Bos taurus [Saari 1990]

Stability:
- all operation involving retinoids are performed at darkness, or under red light; Rattus norvegicus, Bos taurus [Saari 1990]
- buffers are bubbled with argon prior to use; Bos taurus [Saari 1990]
- dithiothreitol stabilizes; Bos taurus [Saari 1990]

Storage:
- -70°C, 100 mM Tris-HCl, pH 8.3, 0.4% Triton X-100, stable for several days; Homo sapiens [Mondal 2001]
- -70°C, 20 mM Tris-HCl pH 9, 2 mM dithiothreitol, 1 mM EDTA, 0.1% Triton X-100, 0.1 mg/ml dipalmitoylphosphatidylcholine, NaCl, stable for months; Bos taurus [Shi 1993]
- -80°C, 10 mM Tris acetate, pH 7, 1 mM dithiothreitol, microsomal fraction, stable for at least 6 months; Bos taurus [Saari 1990]

Organic solvents:
- Triton X-100 (the high similarity between the secondary structure of tLRAT in the absence and the presence of Triton X-100 suggests that this detergent has no detectable effect on the structure of this protein); Escherichia coli BL21 [Bussieres 2008]

Crystal structure:
- 2.2 A crystal structure of HRAS-like tumor suppressor 3 /LRAT chimeric enzyme in a thioester catalytic intermediate state reveals a major structural rearrangement accompanied by 3D-domain swapping dimerization not observed in native HRASLS proteins. Structural changes affecting the active site environment contribute to slower hydrolysis of the catalytic intermediate supporting efficient acyl transfer; Mus musculus [Golczak 2015]

Cloning:
- DNA sequence determination and analysis of the full length gene including the 3'- and 5'-ends, genetic organization analysis, at least 2 splicing variants, the second of which lacks a 103 nt polynucleotide in the 5'-UTR of the full length transcript; Homo sapiens [Zolfaghari 2004]
- expression in HEK-293 cells; Homo sapiens [Ruiz 1999]
- expression in HEK-293T cells; Homo sapiens, Mus musculus, Rattus norvegicus [Ruiz 1999, Mondal 2000, Zolfaghari 2000, Ruiz 2000, Mondal 2001, Zolfaghari 2002]
- expression in NIH-3T3 cell; Homo sapiens [Chelstowska 2017]
- expression of a truncated enzyme form lacking the transmembrane N- and C-termini in Escherichia coli as His-tagged protein, which is insoluble in absence of detergents; Homo sapiens [Bok 2003]
- expression of His-tagged truncated wild-type enzyme and His-tagged mutant enzymes in Escherichia coli strain BL21(DE3); Homo sapiens [Xue 2004]
- expression of wild-type and/or mutant enzymes inducibly in HEK-293 cells, transiently in COS-7 cells, and in Escherichia coli strain BL21(DE3) cells; Mus musculus [Moise 2007]
- gene lrat is localized on chromosome 4 at locus 4q31.2; Homo sapiens [Ruiz 2010]
- gene Lrat, vector cloning for construction of knockout mutants; Mus musculus [Batten 2004]
- inducible expression of LRAT in HEK-293S cells; Mus musculus, Bos taurus [Golczak 2005]
- LRAT, quantitative real-time RT-PCR expression analysis in melanoma cell lines; Homo sapiens [Amann 2012]
- recombinant expression of His-tagged LRAT; Homo sapiens [Bussieres 2012]
- recombinant expression of the truncated tLRAT and its S175R mutant; Homo sapiens [Bussieres 2011]
- stable expression in HEK-293T cells; Mus musculus, Bos taurus [Jin 2007]
- stable expression of GFP-tagged LRAT in CHO cells and of GFP-tagged LRAT in COS7 cells; Homo sapiens [Jiang 2012]
- stable expression of LRAT in HEK-293T cell membranes; Bos taurus [Kaschula 2005]

Purification:
- affinity labeling with all-trans-retinyl-alpha-bromoacetate, SDS electrophoresis, prior to affinity labelling, incubation with cholesterol chloroacetate to block nucleophilic reagents, or streptavidin column to remove endogenously biotinylated proteins enhance protein purification; Bos taurus [Ruiz 1999, Rando 2002]
- affinity labeling with N-Boc-L-biocytinyl-11-aminoundecan chloromethylketone, precipitation and gel electrophoresis, prior to affinity labelling, incubation with cholesterol chloroacetate to block nucleophilic reagents, or streptavidin column to remove endogenously biotinylated proteins enhance protein purification; Bos taurus [Ruiz 1999, Rando 2002]
- enzyme transfected in HEK-293T cells partially purificated by solubilization and centrifugation; Homo sapiens [Mondal 2001]
- histidine-tagged truncated LRAT; Escherichia coli BL21 [Bussieres 2008]
- labeling with N-Boc-L-biocytinyl-11-aminoundecan chloromethylketone, affinity chromatography, avidin, prior to affinity chromatography or affinity labelling, incubation with cholesterol chloroacetate to block nucleophilic reagents, or streptavidin column to remove endogenously biotinylated proteins enhance protein purification; Bos taurus [Ruiz 1999, Rando 2002]
- native enzyme partially by membrane preparation; Gallus gallus [Muniz 2006]
- native enzyme partially by membrane preparation from retinal pigment epithelium; Mus musculus, Bos taurus [Jin 2007]
- native enzyme partially by microsome preparation from eyes, recombinant enzyme partially from HEK-293T cells by membrane preparation; Bos taurus [Kaschula 2005]
- recombinant His-tagged LRAT by affinity chromatography; Homo sapiens [Bussieres 2012]
- recombinant His-tagged truncated wild-type and mutant enzymes from Escherichia coli strain BL21(DE3) by nickel affinity chromatography in presence of 1% SDS; Homo sapiens [Xue 2004]
- recombinant truncated enzyme from Escherichia coli in presence of 1% SDS, by nickel affinity chromatography to homogeneity; Homo sapiens [Bok 2003]
- recombinant truncated tLRAT and its S175R mutant; Homo sapiens [Bussieres 2011]
- SDS is necessary for tLRAT extraction from cell lysates. tLRAT enzymatic activity drastically diminishes at SDS concentrations below 0.05% and remains unchanged when SDS concentration is increased from 0.05 to 1%. SDS is very important for tLRAT stability. Detergents such as 0.2% Triton X-100, 0.7% CHAPSO,and 1.2 mM n-dodecyl-beta-D-maltoside and sodium are not effective; Homo sapiens [Horchani 2014]
- solubilization of membranes and centrifugation, chromatography on DEAE-column and Mono-Q column later on, quantitative information; Bos taurus [Ruiz 1999]
- solubilization of membranes and centrifugation, chromatography: mono Q column and Green 5-agarose column; Bos taurus [Shi 1993]
- solubilization, centrifugation and dialysis; Bos taurus [Jahng 2002]

Application:
- analysis (ARPE-19 cell system is appropriate for studying the visual cycle enzymes); Homo sapiens [Trevino 2005]
- diagnostics (enzyme might be a prognostic or therapeutic marker in renal cancer); Homo sapiens [Zhan 2003]
- diagnostics (the Lrat knockout mutant mice may serve as animal model with early onset severe retinal dystrophy and severe retinyl ester deprivation); Mus musculus [Batten 2004]
- medicine (LRAT mutations are likely a rare cause of Leber congenital amaurosis among patients from North America); Homo sapiens [Sweeney 2007]
- medicine (expression of RPE65 involved in vitamin A metabolism is downregulated in malignant melanoma compared with benign melanocytic nevi. In contrast, expression of LRAT is not significantly different. High LRAT expression in melanoma metastases is inversely correlated with patient survival, Kaplan-Meier analysis reveals earlier melanoma-related death); Homo sapiens [Hassel 2013]
- medicine (study on the effects of ectopic expression of human lecithin:retinol acyltransferase on murine oral cavity carcinogenesis induced by the carcinogen 4-nitroquinoline 1-oxide. In transgenic mice with targeted human LRAT expression to the basal layer of mouse skin and oral cavity epithelia, the retinyl ester levels in skin are 32% greater than those in wild-type mice, and topical treatment of the back skin with retinol results in greater increases in retinyl esters than in wild-type mouse skin. While 4-nitroquinoline 1-oxide treatment induces multifocal precancerous and cancer lesions in the tongues of both transgene positive and negative mice, higher percentages of transgene positive mice develop more severe tongue lesions of grades 3 and 4 than transgene negative mice after 4-nitroquinoline 1-oxide treatment. Carcinogen treatment also results in greater percentages of transgene positive mouse tongues with hyperplasia, dysplasia, and carcinoma than transgene negative mouse tongues. There are higher cyclooxygenase-2 and lower RARbeta(2) mRNA levels in transgene positive mouse tongues as compared to wild-type mouse tongues after 4-nitroquinoline 1-oxide treatment); Homo sapiens [Tang 2009]
- medicine among overweight/obese and lean children (aged 6-12 years), LRAT expression is remarkably lower in the overweight/obese group than in the lean group. Compared with the lean group, the overweight/obese group has elevated vitamin A level. The levels of 25-hydroxyvitamin D and its receptor are lower in overweight/obese subjects than in lean subjects. LRAT is negatively correlated with body mass index and waist circumference and positively correlated with high-density lipoprotein; Homo sapiens [Liang 2019]

References:
[Saari 1990] Saari, J.C.; Bredberg, D.L. Acyl-CoA:retinol acyltransferase and lecithin:retinol acyltransferase activities of bovine retinal pigment epithelial microsomes (1990), Methods Enzymol., 190, 156-163.
[Saari 1989] Saari, J.C.; Bredberg, D.L. Lecithin:retinol acyltransferase in retinal pigment epithelial microsomes (1989), J. Biol. Chem., 264, 8636-8640.
[MacDonald 1988a] MacDonald, P.N.; Ong, D.E. Evidence for a lecithin-retinol acyltransferase activity in the rat small intestine (1988), J. Biol. Chem., 263, 12478-12482.
[Shi 1993] Shi, Y.Q.; Hubacek, I.; Rando, R.R. Kinetic mechanism of lecithin retinol acyl transferase (1993), Biochemistry, 32, 1257-1263.
[Herr 1992] Herr, F.M.; Ong, D.E. Differential interaction of lecithin-retinol acyltransferase with cellular retinol binding proteins (1992), Biochemistry, 31, 6748-6755.
[MacDonald 1988b] MacDonald, P.N.; Ong, D.E. A lecithin:retinol acyltransferase activity in human and rat liver (1988), Biochem. Biophys. Res. Commun., 156, 157-163.
[Saari 1993] Saari, J.C.; Bredberg, D.L.; Farrell, D.F. Retinol esterification in bovine retinal pigment epithelium: reversibility of lecithin:retinol acyltransferase (1993), Biochem. J., 291, 697-700.
[Ruiz 1999] Ruiz, A.; Winston, A.; Lim, Y.H.; Gilbert, B.A.; Rando, R.R.; Bok, D. Molecular and biochemical characterization of lecithin retinol acyltransferase (1999), J. Biol. Chem., 274, 3834-3841.
[Mondal 2000] Mondal, M.S.; Ruiz, A.; Bok, D.; Rando, R.R. Lecithin retinol acyltransferase contains cysteine residues essential for catalysis (2000), Biochemistry, 39, 5215-5220.
[Zolfaghari 2000] Zolfaghari, R.; Ross, A.C. Lecithin:retinol acyltransferase from mouse and rat liver: cDNA cloning and liver-specific regulation by dietary vitamin A and retinoic acid (2000), J. Lipid Res., 41, 2024-2034.
[Ruiz 2000] Ruiz, A.; Bok, D. Molecular characterization of lecithin-retinol acyltransferase (2000), Methods Enzymol., 316, 400-413.
[Mondal 2001] Mondal, M.S.; Ruiz, A.; Hu, J.; Bok, D.; Rando, R.R. Two histidine residues are essential for catalysis by lecithin retinol acyl transferase (2001), FEBS Lett., 489, 14-18.
[Guo 2002] Guo, X.; Knudsen, B.S.; Peehl, D.M.; Ruiz, A.; Bok, D.; Rando, R.R.; Rhim, J.S.; Nanus, D.M.; Gudas, L.J. Retinol metabolism and lecithin:retinol acyltransferase levels are reduced in cultured human prostate cancer cells and tissue specimens (2002), Cancer Res., 62, 1654-1661.
[Jahng 2002] Jahng, W.J.; Cheung, E.; Rando, R.R. Lecithin retinol acyltransferase forms functional homodimers (2002), Biochemistry, 41, 6311-6319.
[Zolfaghari 2002] Zolfaghari, R.; Wang, Y.; Chen, Q.; Sancher, A.; Ross, A.C. Cloning and molecular expression analysis of large and small lecithin:retinol acyltransferase mRNAs in the liver and other tissues of adult rats (2002), Biochem. J., 368, 621-631.
[Rando 2002] Rando, R.R. Membrane-bound lecithin-retinol acyltransferase (2002), Biochem. Biophys. Res. Commun., 292, 1243-1250.
[Bok 2003] Bok, D.; Ruiz, A.; Yaron, O.; Jahng, W.J.; Ray, A.; Xue, L.; Rando, R.R. Purification and characterization of a transmembrane domain-deleted form of lecithin retinol acyltransferase (2003), Biochemistry, 42, 6090-6098.
[Xue 2004] Xue, L.; Rando, R.R. Roles of cysteine 161 and tyrosine 154 in the lecithin-retinol acyltransferase mechanism (2004), Biochemistry, 43, 6120-6126.
[Zhan 2003] Zhan, H.C.; Gudas, L.J.; Bok, D.; Rando, R.; Nanus, D.M.; Tickoo, S.K. Differential expression of the enzyme that esterifies retinol, lecithin:retinol acyltransferase, in subtypes of human renal cancer and normal kidney (2003), Clin. Cancer Res., 9, 4897-4905.
[Trevino 2005] Trevino, S.G.; Schuschereba, S.T.; Bowman, P.D.; Tsin, A. Lecithin:retinol acyltransferase in ARPE-19 (2005), Exp. Eye Res., 80, 897-900.
[Kaschula 2005] Kaschula, C.H.; Jin, M.H.; Desmond-Smith, N.S.; Travis, G.H. Acyl CoA:retinol acyltransferase (ARAT) activity is present in bovine retinal pigment epithelium (2005), Exp. Eye Res., 82, 111-121.
[Zolfaghari 2004] Zolfaghari, R.; Ross, A.C. Cloning, gene organization and identification of an alternative splicing process in lecithin:retinol acyltransferase cDNA from human liver (2004), Gene, 341, 181-188.
[Batten 2004] Batten, M.L.; Imanishi, Y.; Maeda, T.; Tu, D.C.; Moise, A.R.; Bronson, D.; Possin, D.; Van Gelder, R.N.; Baehr, W.; Palczewski, K. Lecithin-retinol acyltransferase is essential for accumulation of all-trans-retinyl esters in the eye and in the liver (2004), J. Biol. Chem., 279, 10422-10432.
[Muniz 2006] Muniz, A.; Villazana-Espinoza, E.T.; Thackeray, B.; Tsin, A.T. 11-cis-Acyl-CoA:retinol O-acyltransferase activity in the primary culture of chicken Muller cells (2006), Biochemistry, 45, 12265-12273.
[Piantedosi 2005] Piantedosi, R.; Ghyselinck, N.; Blaner, W.S.; Vogel, S. Cellular retinol-binding protein type III is needed for retinoid incorporation into milk (2005), J. Biol. Chem., 280, 24286-24292.
[O'Byrne 2005] O'Byrne, S.M.; Wongsiriroj, N.; Libien, J.; Vogel, S.; Goldberg, I.J.; Baehr, W.; Palczewski, K.; Blaner, W.S. Retinoid absorption and storage is impaired in mice lacking lecithin:retinol acyltransferase (LRAT) (2005), J. Biol. Chem., 280, 35647-35657.
[Golczak 2005] Golczak, M.; Imanishi, Y.; Kuksa, V.; Maeda, T.; Kubota, R.; Palczewski, K. Lecithin:retinol acyltransferase is responsible for amidation of retinylamine, a potent inhibitor of the retinoid cycle (2005), J. Biol. Chem., 280, 42263-42273.
[Moise 2007] Moise, A.R.; Golczak, M.; Imanishi, Y.; Palczewski, K. Topology and membrane association of lecithin: retinol acyltransferase (2007), J. Biol. Chem., 282, 2081-2090.
[Jin 2007] Jin, M.; Yuan, Q.; Li, S.; Travis, G.H. Role of LRAT on the retinoid isomerase activity and membrane association of Rpe65 (2007), J. Biol. Chem., 282, 20915-20924.
[Sweeney 2007] Sweeney, M.O.; McGee, T.L.; Berson, E.L.; Dryja, T.P. Low prevalence of lecithin retinol acyltransferase mutations in patients with Leber congenital amaurosis and autosomal recessive retinitis pigmentosa (2007), Mol. Vis., 13, 588-593.
[Bussieres 2008] Bussieres, S.; Buffeteau, T.; Desbat, B.; Breton, R.; Salesse, C. Secondary structure of a truncated form of lecithin retinol acyltransferase in solution and evidence for its binding and hydrolytic action in monolayers (2008), Biochim. Biophys. Acta, 1778, 1324-1334.
[Cai 2009] Cai, K.; Gudas, L.J. Retinoic acid receptors and GATA transcription factors activate the transcription of the human lecithin:retinol acyltransferase gene (2009), Int. J. Biochem. Cell Biol., 41, 546-553.
[Tang 2009] Tang, X.H.; Su, D.; Albert, M.; Scognamiglio, T.; Gudas, L.J. Overexpression of lecithin:retinol acyltransferase in the epithelial basal layer makes mice more sensitive to oral cavity carcinogenesis induced by a carcinogen (2009), Cancer Biol. Ther., 8, 1212-1213.
[Amann 2012] Amann, P.M.; Luo, C.; Owen, R.W.; Hofmann, C.; Freudenberger, M.; Schadendorf, D.; Eichmueller, S.B.; Bazhin, A.V. Vitamin A metabolism in benign and malignant melanocytic skin cells: importance of lecithin/retinol acyltransferase and RPE65 (2012), J. Cell. Physiol., 227, 718-728.
[Jiang 2012] Jiang, W.; Napoli, J.L. Reorganization of cellular retinol-binding protein type 1 and lecithin:retinol acyltransferase during retinyl ester biosynthesis (2012), Biochim. Biophys. Acta, 1820, 859-869.
[Ruiz 2010] Ruiz, A.; Bok, D. Focus on molecules: lecithin retinol acyltransferase (2010), Exp. Eye Res., 90, 186-187.
[Bussieres 2011] Bussieres, S.; Cantin, L.; Salesse, C. Lecithin retinol acyltransferase and its S175R mutant have a similar secondary structure content and maximum insertion pressure but different enzyme activities (2011), Exp. Eye Res., 93, 778-781.
[Bussieres 2012] Bussieres, S.; Cantin, L.; Desbat, B.; Salesse, C. Binding of a truncated form of lecithin:retinol acyltransferase and its N- and C-terminal peptides to lipid monolayers (2012), Langmuir, 28, 3516-3523.
[Horchani 2014] Horchani, H.; Bussières, S.; Cantin, L.; Lhor, M.; Laliberté-Gemme, J.S.; Breton, R.; Salesse C. Enzymatic activity of lecithin:retinol acyltransferase: a thermostable and highly active enzyme with a likely mode of interfacial activation (2014), Biochim. Biophys. Acta, 1844, 1128-1836.
[Hassel 2013] Hassel, J.C.; Amann, P.M.; Schadendorf, D.; Eichmueller, S.B.; Nagler, M.; Bazhin, A.V. Lecithin retinol acyltransferase as a potential prognostic marker for malignant melanoma (2013), Exp. Dermatol., 22, 757-759.
[Golczak 2015] Golczak, M.; Sears, A.E.; Kiser, P.D.; Palczewski, K. LRAT-specific domain facilitates vitamin A metabolism by domain swapping in HRASLS3 (2015), Nat. Chem. Biol., 11, 26-32.
[Prukova 2015] Prukova, D.; Ileninova, Z.; Antosova, B.; Kasparek, P.; Gregor, M.; Sedlacek, R. Transgenic reporter mice with promoter region of murine LRAT specifically marks lens and meiosis spermatocytes (2015), Physiol. Res., 64, 247-254.
[Gauthier 2019] Gauthier, M.E.; Roy, S.; Cantin, L.; Salesse, C. Comparison between the enzymatic activity, structure and substrate binding of mouse and human lecithin retinol acyltransferase (2019), Biochem. Biophys. Res. Commun., 519, 832-837 .
[Chelstowska 2017] Chelstowska, S.; Widjaja-Adhi, M.A.K.; Silvaroli, J.A.; Golczak, M. Impact of LCA-associated E14L LRAT mutation on protein stability and retinoid homeostasis (2017), Biochemistry, 56, 4489-4499 .
[Ajat 2017] Ajat, M.; Molenaar, M.; Brouwers, J.F.H.M.; Vaandrager, A.B.; Houweling, M.; Helms, J.B. Hepatic stellate cells retain the capacity to synthesize retinyl esters and to store neutral lipids in small lipid droplets in the absence of LRAT (2017), Biochim. Biophys. Acta, 1862, 176-187 .
[Liang 2019] Liang, X.; He, Y.; Chen, M.; Ping, Q.; Chen, J. The association of lecithin retinol acyltransferase and the 25(OH)D receptor with pediatric overweight and obesity (2019), Eur. J. Clin. Nutr., 73, 1626-1629 .
[Mezaki 2018] Mezaki, Y.; Nagatsuma, K.; Yokoyama, H.; Park, J.; Nakamura, M.; Masaki, T.; Blomhoff, R.; Senoo, H.; Matsuura, T. Biochemical and histochemical analyses of lecithin retinol acyltransferase from polar bear (Ursus maritimus) livers (2018), Polar Biol., 41, 805-815 .
[Uppal 2019] Uppal, S.; Liu, T.; Poliakov, E.; Gentleman, S.; Redmond, T.M. The dual roles of RPE65 S-palmitoylation in membrane association and visual cycle function (2019), Sci. Rep., 9, 5218 .